Signaling by AXIN mutants

Organism: Homo sapiens
Source: Reactome R-HSA-4839735

Parent pathway: Signaling by WNT in cancer
Child pathways:
- AXIN missense mutants destabilize the destruction complex
- Deletions in the AXIN1 gene destabilize the destruction complex

AXIN1 and AXIN2 are critical scaffolding proteins of the beta-catenin destruction complex and make protein-protein interactions with several of the other complex components including APC, GSK3, CK1 and beta-catenin itself through specific domains (reviewed in Saito-Diaz et al, 2013). Because of its role in promoting the degradation of beta-catenin and thereby restricting WNT signaling, AXIN1 is regarded as a tumor suppressor; consistent with this, biallelic mutations in AXIN1 that abrogate its expression or result in the production of truncated proteins have been identified in some human cancers, notably in hepatocellular and colorectal carcinomas and medullobalstoma (Satoh et al, 2000; Taniguchi et al, 2002; Shimizu et al, 2002; Dahmen et al, 2001; reviewed in Salahshor and Woodgett, 2005).
PMID: 12101426, 11746989, 23256519, 15735151, 10700176, 11585731

Participating genes (sub-pathways included) (14): AMER1, APC, AXIN1, CSNK1A1, GSK3B, PPP2CA, PPP2CB, PPP2R1A, PPP2R1B, PPP2R5A, PPP2R5B, PPP2R5C, PPP2R5D, PPP2R5E